A KEGG ortholog group

Reactions catalysed
* Succinate + NAD+ <=> Fumarate + NADH + H+ (R00402)

Pathways
* Carbon fixation pathways in prokaryotes (map00720)
* Metabolic pathways (map01100)
* Carbon metabolism (map01200)

Modules
* Reductive citrate cycle (Arnon-Buchanan cycle) (M00173)

Functional classification
* Enzymes > 1. Oxidoreductases > 1.3  Acting on the CH-CH group of donors > 1.3.1  With NAD+ or NADP+ as acceptor > 1.3.1.6  fumarate reductase (NADH)

This ortholog is NADH-dependent fumarate reductase subunit B.
KEGG ortholog K18557
Symbol: frdB
EC: 1.3.1.6

Cross-references
* COG: COG0479
* GO: 0016156

References
* Miura A et al. A soluble NADH-dependent fumarate reductase in the reductive tricarboxylic acid cycle of Hydrogenobacter thermophilus TK-6. J Bacteriol 190:7170-7 (2008) doi:10.1128/JB.00747-08
